Reaction: Fusarinine C + 3 Acetyl-CoA <=> Triacetylfusarinine C + 3 CoA
KEGG reaction R13755

Equation:
Fusarinine C + 3 Acetyl-CoA <=> Triacetylfusarinine C + 3 CoA

Substrate-product pairs:
  Fusarinine C / Triacetylfusarinine C (RC03619)

Pathways:
  Biosynthesis of various siderophores (map00975)
  Metabolic pathways (map01100)
  Biosynthesis of secondary metabolites (map01110)

Enzymes:
  (EC 2.3.1.-)

Orthologs:
  fusarinine C N2-transacetylase (SIDG, K22153)

Comment:
  fusarinine C N2-transacetylase

References:
  Poonsiri T et al. SidF, a dual substrate N5-acetyl-N5-hydroxy-L-ornithine transacetylase involved  in Aspergillus fumigatus siderophore biosynthesis. J Struct Biol X 11:100119 (2025) PMID:39845173
